EGR1 (early growth response 1)
Signalling relations curated in SPIKE. Organism: Homo sapiens.

Upstream: TCF activates (+) EGR1 by transcription regulation [Buchwalter 2004, PMID 14693367]
Upstream: NFkB activates (+) EGR1 by transcription regulation. E2F1 physically interacted with the RelA subunit of nuclear factor-kappaB and modulated its transactivity to fully activate EGR1 transcription [Zheng 2009, PMID 19276347]
Upstream: STAT3 activates (+) EGR1 by transcription regulation [Frank 2007, PMID 17129668]
Upstream: NFkB Complex activates (+) EGR1 by dephosphorylation [Zheng 2009, PMID 19276347]
Upstream: APEX1 activates (+) EGR1 by physical interaction [Vascotto 2009, PMID 19180539]
Upstream: ERK activates (+) EGR1 [Zhang 2001, PMID 11165042]
Upstream: JNK activates (+) EGR1 [Zhang 2001, PMID 11165042]
Upstream: NAB2 inhibits (-) EGR1 by physical interaction [Thiel G 2002, PMID 12384981]
Upstream: NAB1 inhibits (-) EGR1 by physical interaction [Thiel G 2002, PMID 12384981]
Downstream: EGR1 activates (+) TOPBP1 by transcription regulation [Usskilat 2006, PMID 16831524]
Downstream: EGR1 activates (+) DUSP1 [Zhang 2001, PMID 11165042]
Downstream: EGR1 activates (+) DUSP4 [Zhang 2001, PMID 11165042]
Downstream: EGR1 activates (+) ID3 by transcription regulation [Bettini 2002, PMID 12165491]
Downstream: EGR1 activates (+) CDKN1A by transcription regulation [Ragione FD 2003, PMID 12690110]
Downstream: EGR1 activates (+) FASLG by transcription regulation [Yang Y 2002, PMID 11909874]
Downstream: EGR1 activates (+) PPARG by transcription regulation [Fu M 2002, PMID 12011097]
Downstream: EGR1 activates (+) EGFR by transcription regulation [Nishi H 2002, PMID 11830539]
Downstream: EGR1 activates (+) NAB2 by transcription regulation [Thiel G 2002, PMID 12384981]
Downstream: EGR1 activates (+) TGFB1 by transcription regulation [Thiel G 2002, PMID 12384981]
Downstream: EGR1 activates (+) PDGFB by transcription regulation [Thiel G 2002, PMID 12384981]
Downstream: EGR1 activates (+) PDGFA by transcription regulation [Thiel G 2002, PMID 12384981]
Downstream: EGR1 activates (+) IGF2 by transcription regulation [Thiel G 2002, PMID 12384981]
Downstream: EGR1 activates (+) TP53 by transcription regulation [Thiel G 2002, PMID 12384981]
Downstream: EGR1 activates (+) PTEN by transcription regulation [Thiel G 2002, PMID 12384981]
Interacts with: PSMA3 (IP) [PMID 16713569]; SREBF2 (Y2H) [PMID 20936779]; SNAI1 (IP) [PMID 20121949]; SP1 (IP) [PMID 20121949]; CDKN2A (IP) [PMID 19057511]; TP53 (IP) [PMID 14744935, 16713569]; SUMO1 (IP) [PMID 19057511]